RHEA:24260: 2-oxo-3-hexenedioate decarboxylase

Enzyme classification: EC 4.1.1.77, 2-oxo-3-hexenedioate decarboxylase
Equation: (3E)-2-oxohex-3-enedioate + H(+) = 2-oxopent-4-enoate + CO2
Left side:
- (3E)-2-oxohex-3-enedioate: CHEBI:64908; formula C6H4O5, charge -2; SMILES O=C([O-])C/C=C/C(=O)C(=O)[O-]
- H(+) [hydron]: CHEBI:15378; formula H, charge 1; SMILES [H+]
Right side:
- 2-oxopent-4-enoate: CHEBI:11641; formula C5H5O3, charge -1; SMILES C=CCC(=O)C(=O)[O-]
- CO2 [carbon dioxide]: CHEBI:16526; formula CO2, charge 0; SMILES O=C=O
Reaction SMILES (left to right): O=C([O-])C/C=C/C(=O)C(=O)[O-].[H+]>>C=CCC(=O)C(=O)[O-].O=C=O
Status: approved, chemically balanced.
Gene Ontology function: GO:0047437 4-oxalocrotonate decarboxylase activity
Cross-references: MetaCyc 4.1.1.77-RXN; KEGG R02602
Comment: Published in: Stereochemical and isotopic labelling studies of 4-oxalocrotonate decarboxylase and vinylpyruvate hydratase: analysis and mechanistic implications Lian, H.; Whitman, C.P.; J. Am. Chem. Soc. 116, 10403-10411 (1994)

Enzymes curated in Swiss-Prot (3 proteins, 3 organisms):
- Pseudomonas putida (Arthrobacter siderocapsulatus): xylI, 2-oxo-3-hexenedioate decarboxylase (P49155; physiological direction left-to-right; experimental; PMID:2681159)
- Pseudomonas sp: amnE, 2-oxo-3-hexenedioate decarboxylase (Q9KWS3)
- Pseudomonas sp. (strain CF600): dmpH, 2-oxo-3-hexenedioate decarboxylase (P49156)

Literature: PMID:11081795, PMID:1732207, PMID:17902707, PMID:10651637, PMID:19717587, PMID:9683650
